MNXR200708: reaction in the MetaNetX namespace

Reaction: keto-D-fructose (MNXM1363863) [side 1] + an [HPr protein]-Npi-phospho-L-histidine (MNXM162243) [side 2] = an [HPr]-L-histidine (MNXM162244) [side 2] + keto-D-fructose 6-phosphate (MNXM89629) [side 2]
Mass and charge balanced. Transport between compartments.
Compounds:
- keto-D-fructose (MNXM1363863; chebi:48095), C6H12O6, charge 0, SMILES O=C(CO)[C@@H](O)[C@H](O)[C@H](O)CO
- an [HPr protein]-Npi-phospho-L-histidine (MNXM162243; metacycM:Hpr-pi-phospho-L-histidines), C6H6N3O4P*2, charge -2, SMILES [*]N[C@@H](CC1=CN=CN1P(=O)([O-])[O-])C([*])=O
- an [HPr]-L-histidine (MNXM162244; metacycM:Hpr-Histidine), C6H7N3O*2, charge 0, SMILES [*]N[C@@H](CC1=CNC=N1)C([*])=O
- keto-D-fructose 6-phosphate (MNXM89629; chebi:57579), C6H11O9P, charge -2, SMILES O=C(CO)[C@@H](O)[C@H](O)[C@H](O)COP(=O)([O-])[O-]
EC numbers: 2.7.1

The same reaction in each source database:
- MetaCyc TRANS-RXN-485: an [HPr protein]-Npi-phospho-L-histidine [inside] + D-fructose [outside] => D-fructose 6-phosphate [inside] + an [HPr]-L-histidine [inside]
